Pathway figure: Pathways that represent potential targets for miRNAs in drug-resistant GC
Paper: Emerging Role of miRNAs in the Drug Resistance of Gastric Cancer. Ismael Riquelme, et al. Int J Mol Sci. 2016 Mar;17(3):424. PMC4813275, Figure 1
Possible Homo sapiens genes, matched automatically to the figure's text: IGF1R, IRS1, IHH, MIR1271, PTEN, BCL2, SMO

Caption: Pathways that represent potential targets for miRNAs in drug-resistant GC. The components of each signaling pathway are colored according to their dominant alteration type (see the key at the lower left). In the yellow boxes, the miRNAs are listed, including those downregulated (green letters) and those upregulated (red letters) in GC.
